thiol S-methyltransferase
Rhea reaction RHEA:87155

Enzyme classification: EC 2.1.1.9, thiol S-methyltransferase
Equation: hydrogen sulfide + S-adenosyl-L-methionine = methanethiol + S-adenosyl-L-homocysteine
Left side:
- hydrogen sulfide [hydrosulfide]: CHEBI:29919; formula HS, charge -1; SMILES [SH-]
- S-adenosyl-L-methionine [S-adenosyl-L-methionine zwitterion]: CHEBI:59789; formula C15H23N6O5S, charge 1; SMILES C[S+](CC[C@H]([NH3+])C(=O)[O-])C[C@H]1O[C@@H](n2cnc3c(N)ncnc32)[C@H](O)[C@@H]1O
Right side:
- methanethiol: CHEBI:16007; formula CH4S, charge 0; SMILES CS
- S-adenosyl-L-homocysteine [S-adenosyl-L-homocysteine zwitterion]: CHEBI:57856; formula C14H20N6O5S, charge 0; SMILES Nc1ncnc2c1ncn2[C@@H]1O[C@H](CSCC[C@H]([NH3+])C(=O)[O-])[C@@H](O)[C@H]1O
Reaction SMILES (left to right): [H][S-].C[S+](CC[C@H]([NH3+])C(=O)[O-])C[C@H]1O[C@@H](N2C=NC3=C2N=CN=C3N)[C@H](O)[C@@H]1O>>CS.NC1=NC=NC2=C1N=CN2[C@@H]1O[C@H](CSCC[C@H]([NH3+])C(=O)[O-])[C@@H](O)[C@H]1O
Status: approved, chemically balanced.
Specific form of: a thiol + S-adenosyl-L-methionine = a methyl thioether + S-adenosyl-L-homocysteine + H(+) (RHEA:18277)

Enzymes curated in Swiss-Prot (4 proteins, 3 organisms):
- Homo sapiens (Human): TMT1B, Thiol S-methyltransferase TMT1B (Q6UX53; physiological direction left-to-right; experimental; PMID:33649426); TMT1A, Thiol S-methyltransferase TMT1A (Q9H8H3; physiological direction left-to-right; curator inference; PMID:37137720)
- Mus musculus (Mouse): Tmt1b, Thiol S-methyltransferase TMT1B (Q9DD20; physiological direction left-to-right; by similarity)
- Rattus norvegicus (Rat): Tmt1b, Thiol S-methyltransferase TMT1B (Q562C4; physiological direction left-to-right; by similarity)

Literature: PMID:33649426
